H16_B1761 regulon
Ralstonia eutropha JMP134, RegPrecise 3

Regulator family: GntR/Others
Regulog: H16_B1761 - Ralstonia
Regulator type: Transcription factor
Size: 5 genes in 2 operons
Method: comparative genomics reconstruction; positions are relative to the first gene's start codon

Regulated operons:
- SCO1410. Site: TATTGTTGAACAATC at -189 (score 5.2). Genes: SCO1410 (Reut_A2447): Transcriptional regulator, GntR family.
- COG2814-COG4336-alhAB-alhC. Site: GATTGTTCAACAATA at -198 (score 5.2). Genes: COG2814 (Reut_A2448): Major facilitator family transporter; COG4336 (Reut_A2449): hypothetical protein possibly connected to lactam utilization and allophanate hydrolase; alhAB (Reut_A2450): Putative allophanate hydrolase 2, subunits 1 and 2 fusion (EC 3.5.1.54); alhC (Reut_A2451): Urea carboxylase (EC 6.3.4.6).
